Cd7
Organism: Mus musculus
Protein name: T-cell antigen CD7

Ligands in cell-cell communication lists:
- Sectm1a (Secreted and transmembrane protein 1A): listed by ConnectomeDB2025, LIANA mouse consensus, NicheNet v1; inferred from the human pair; predicted; PMID 10652336, 24157461, 24211252
- Lgals1 (Galectin-1): listed by ConnectomeDB2025; inferred from the human pair; PMID 10946254
- Sectm1b (Secreted and transmembrane protein 1b): listed by Yuzwa 2016